Relations of Homo sapiens DDT in HumanCyc, through Pathway Commons
These relations were computed from reaction records, so a cited paper may support only one of the underlying steps.

DDT catalyses a step that precedes the step catalysed by TYR.
DDT controls consumption of D-dopachrome(1-).
DDT controls production of 5,6-dihydroxyindole.